Glycine and Serine Metabolism in Escherichia coli IHE3034
Subsystem of iECOK1_1307, a genome-scale metabolic model of Escherichia coli IHE3034. It holds 14 reactions and 13 genes.

1. Glycerate kinase (GLYCK2), EC 2.7.1.31, 2.7.1.165
   ATP + (R)-Glycerate => D-Glycerate 2-phosphate + ADP + H+  (cytosol)
   Genes: garK [ECOK1_3547]

2. D-serine dehydrogenase (DSERDHr)
   NADP+ + D-Serine <=> 2-Aminomalonate semialdehyde + H+ + NADPH  (cytosol)
   Genes: ECOK1_1692

3. L-serine dehydrogenase (LSERDHr), EC 1.1.1.276
   NADP+ + L-Serine <=> 2-Aminomalonate semialdehyde + H+ + NADPH  (cytosol)
   Genes: ECOK1_1692

4. N-methyltryptophan oxidase (MTRPOX), EC 1.5.3.2
   N-Methyltryptophan + H2O + O2 => Formaldehyde + Hydrogen peroxide + L-Tryptophan  (cytosol)
   Genes: solA [ECOK1_1167]

5. Phosphoglycerate dehydrogenase (PGCD), EC 1.1.1.95
   3-Phospho-D-glycerate + NAD+ => 3-Phosphohydroxypyruvate + H+ + NADH  (cytosol)
   Genes: serA [ECOK1_3299]

6. Phosphoserine transaminase (PSERT), EC 2.6.1.52
   3-Phosphohydroxypyruvate + L-Glutamate => 2-Oxoglutarate + O-Phospho-L-serine  (cytosol)
   Genes: serC [ECOK1_0974]

7. Phosphoserine phosphatase (L-serine) (PSP_L), EC 3.1.3.3
   H2O + O-Phospho-L-serine => Phosphate + L-Serine  (cytosol)
   Genes: serB [ECOK1_4955]

8. Glycine hydroxymethyltransferase, reversible (GHMT2r), EC 2.1.2.1
   L-Serine + 5,6,7,8-Tetrahydrofolate <=> Glycine + H2O + 5,10-Methylenetetrahydrofolate  (cytosol)
   Genes: glyA [ECOK1_2895]

9. Glycine C-acetyltransferase (GLYAT), EC 2.3.1.29, 2.3.1.37
   Acetyl-CoA + Glycine <=> L-2-Amino-3-oxobutanoate + CoA  (cytosol)
   Genes: kbl [ECOK1_4061]

10. L-serine deaminase (SERD_L), EC 4.3.1.15, 4.3.1.19, 4.3.1.17
   L-Serine => Ammonium + Pyruvate  (cytosol)
   Genes: sdaA [ECOK1_3539] or sdaA [ECOK1_1931] or sdaA [ECOK1_1931] or tnaA [ECOK1_4157]

11. Phospho-L-serine phosphatase (periplasmic) (PSP_Lpp), EC 3.1.3.3
   H2O + O-Phospho-L-serine => Phosphate + L-Serine  (periplasm)
   Genes: aphA [ECOK1_4556]

12. Sarcosine oxidase (SARCOX), EC 1.5.3.1
   H2O + O2 + Sarcosine => Formaldehyde + Glycine + Hydrogen peroxide  (cytosol)
   Genes: solA [ECOK1_1167]

13. L-threonine dehydrogenase (THRD), EC 1.1.1.103
   NAD+ + L-Threonine => L-2-Amino-3-oxobutanoate + H+ + NADH  (cytosol)
   Genes: tdh [ECOK1_4060]

14. D-serine deaminase (SERD_D), EC 4.3.1.18
   D-Serine => Ammonium + Pyruvate  (cytosol)
   Genes: dsdA [ECOK1_2682]